Type: protein family
Organism: Homo sapiens

Targets:
1. [this protein family] up-regulates Excitatory_synaptic_transmission (phenotype) (indirect). PMID 15919192
2. [this protein family] up-regulates the quantity of calcium(2+) (small molecule) by relocalization. PMID 29953871

Regulator: KAR
Identifier: SIGNOR-PF57
Members: GRIK1, GRIK2, GRIK3, GRIK4, GRIK5